maackiain conjugates interconversion

Organisms with evidence: Cicer arietinum
Source: PlantCyc 17.0

Reactions in order:
1. UDP-α-D-glucose + (-)-maackiain => H+ + (-)-maackiain-3-O-glucoside + UDP (EC 2.4.1.170; RXN-4319)
   enzyme: isoflavone-7-O-glucosyltransferase [Cicer arietinum], gene not recorded
   follows step 4
2. (-)-maackiain-3-O-glucoside + malonyl-CoA => (-)-maackiain-3-O-glucoside-6''-malonate + coenzyme A (EC 2.3.1.115; RXN-4320)
   enzyme: isoflavone-7-O-glucoside-6''-O-malonyltransferase [Cicer arietinum], gene not recorded
   follows step 3
3. (-)-maackiain-3-O-glucoside-6''-malonate + H2O => H+ + malonate + (-)-maackiain-3-O-glucoside (RXN-4321)
   enzyme: isoflavone-7-O-glucoside-6''-O-malonate malonylesterase [Cicer arietinum], gene not recorded; activated by D-isocitrate, succinate, citrate, (S)-malate; inhibited by Hg2+, p-hydroxymercuribenzoate
4. (-)-maackiain-3-O-glucoside + H2O => (-)-maackiain + D-glucopyranose (RXN-4322)
   enzyme: isoflavone-7-O-glucoside β-glucosidase [Cicer arietinum], gene not recorded; inhibited by Hg2+
   enzyme: (-)-maackiain-3-O-glucoside β-glucosidase [Glycine max], gene not recorded (protein isoflavone-7-O-glucoside β-glucosidase); inhibited by Hg2+; evidence: PMID 11730862, 240725. Note: The isoflavone-7-O-glucoside hydrolysis catalyses the last step in the interconversion of isoflavone conjugates. The release of the aglycons daidzein, genistein, biochanin A, formononetin, medicarpin and maackiain facilitates the recurrence of those compounds in the biosynthetic route towards phytoalexins as immediate defense response or as substrates that may re-enter the cycle to replenish the isoflavone/pterocarpan conjugate pool. The dimeric (80 and 75 kD subunits) isoflavone-7-O-glucoside β-glucosidase exhibits a pronounced specificity towards glucose attached to the 7-O position of the flavonoid nucleus (biochanin A, formononetin, daidzein, genistein, pterocarpans). Other compounds than isoflavones are much poorer substrates and isoflavones or flavonole being glucosylated at the 3'- or 4'-O-position of the B-ring are not hydrolized at all. It has been shown, that the 7-O-isoflavone specific β-glucosidase of Cicer arietinum was able to hydrolyze both the glucosyl and malonyl glucosyl isoflavones directly with similar kinetics. This may reflect the different biochemistry of the interconversion cycle in Glycine max compared to Cicer arietinum, since no esterase activity for malonyl glucosides of isoflavones could be detected in soybean. However, the existence of such a curtailed isoflavone conjugate cycle remains to be demonstrated.
   follows step 1

Identifier: PWY-2701
Pathway class: Isoflavonoid Phytoalexin Biosynthesis; Isoflavonoid Biosynthesis; Metabolite Interconversion
Linked pathways: (-)-maackiain -> (-)-maackiain biosynthesis
Expected taxonomic range: Fabaceae
References: PMID 11413204

Summary:
The legume-specific pterocarpans medicarpin and maackiain have been originally thought not to be converted into malonylglucosides but to exist exclusively as de novo formed aglycones. However, medicarpin- (MeGM) and maackiain 3-O-glucoside-6''-O-malonate (MaGM) have been isolated as constitutive metabolites of chickpea cell cultures and are also found in chickpea plants but only after elicitation. In addition, trifolirhizin (maackiain-3-O-glucoside), maackiain- and medicarpin malonyl glucosides together with afrormosin malonyl glucoside have been established as constitutive compounds in red clover [PMID 11413204] and alfalfa, respectively. Upon elicitation not only the aglycones medicarpin and maackiain increased in cell cultures of chickpea but a delayed and significant higher amount of their conjugates also occurred. The accumulation of maackiain and medicarpin conjugates was especially noticeable when a first burst in aglycone accumulation has passed. The pterocarpan malonyl glucosides are found predominantly in vacuoles whereas the de novo cytoplasmatic synthesized aglycones (medicarpin, maackiain) are often excreted. This has been discussed as a metabolic channeling preventing aglycone conjugation and reflecting a tight regulation of pools spatially separated in cytoplasm (pterocarpan aglycones) and vacuoles (pterocarpan conjugates). All enzymes necessary to catalyze the conversion of the aglycones to the conjugated metabolites exist and function in chickpea, and their activities upon elicitation have been measured. The enzymes catalyzing the formation of the pterocarpan malonylglucosides were highly induced at lower elicitor level. Increasing elicitation caused a strong repression of those enzymes but increased the activities of the enzymes involved in the catabolism of the malonylglucosides towards the aglycones [PMID 11413204]. Experiments with the phenylalanine-ammonia-lyase (PAL) specific inhibitor AOPP (α-amino-β-phenylpropionic acid) under elicitor conditions resulted in the channeling of formononetin released from the corresponding malonylglucosides into the biosynthetic route of medicarpin/maackiain formation underlining the regulatory importance of this pathway. The isoflavone conjugate cycle is discussed as an anapleurotic sequence for legumes, when a high demand for phytoalexin formation exists and the de novo biosynthesis is delayed because of insufficient amounts of early precursors. It has also been argued that the conjugation prevents the excessive formation of medicarpin in alfalfa, which inhibits nodulation through its phytotoxity to Rhizobium species. Research in leguminous plants has revealed the existence of the conjugate interconversion for many intermediates involved in the biosynthesis of phytoalexins. Glucosides and/or malonylglucosides of isoflavones (daidzein, genistein, biochanin A, formononetin), isoflavanones (cicerin, homoferreirin) and pterocarpans (medicarpin, maackiain) have been isolated along with other conjugates of phenolic secondary metabolites.
